myo-inositol + NAD(+) = myo-inosose-5 + NADH + H(+)
Rhea reaction RHEA:79419

Left side:
- myo-inositol: CHEBI:17268; formula C6H12O6, charge 0; SMILES O[C@H]1[C@H](O)[C@@H](O)[C@H](O)[C@@H](O)[C@H]1O
- NAD(+) [NAD(1−)]: CHEBI:57540; formula C21H26N7O14P2, charge -1; SMILES NC(=O)c1ccc[n+]([C@@H]2O[C@H](COP(=O)([O-])OP(=O)([O-])OC[C@H]3O[C@@H](n4cnc5c(N)ncnc54)[C@H](O)[C@@H]3O)[C@@H](O)[C@H]2O)c1
Right side:
- myo-inosose-5: CHEBI:81197; formula C6H10O6, charge 0; SMILES O=C1[C@@H](O)[C@H](O)[C@H](O)[C@H](O)[C@H]1O
- NADH [NADH(2−)]: CHEBI:57945; formula C21H27N7O14P2, charge -2; SMILES NC(=O)C1=CN([C@@H]2O[C@H](COP(=O)([O-])OP(=O)([O-])OC[C@H]3O[C@@H](n4cnc5c(N)ncnc54)[C@H](O)[C@@H]3O)[C@@H](O)[C@H]2O)C=CC1
- H(+) [hydron]: CHEBI:15378; formula H, charge 1; SMILES [H+]
Reaction SMILES (left to right): O[C@H]1[C@H](O)[C@@H](O)[C@H](O)[C@@H](O)[C@H]1O.NC(=O)C1=CC=C[N+]([C@@H]2O[C@H](COP(=O)([O-])OP(=O)([O-])OC[C@H]3O[C@@H](N4C=NC5=C4N=CN=C5N)[C@H](O)[C@@H]3O)[C@@H](O)[C@H]2O)=C1>>O=C1[C@@H](O)[C@H](O)[C@H](O)[C@H](O)[C@H]1O.NC(=O)C1=CN([C@@H]2O[C@H](COP(=O)([O-])OP(=O)([O-])OC[C@H]3O[C@@H](N4C=NC5=C4N=CN=C5N)[C@H](O)[C@@H]3O)[C@@H](O)[C@H]2O)C=CC1.[H+]
Status: approved, chemically balanced.
Gene Ontology function: GO:0004022 alcohol dehydrogenase (NAD+) activity
Specific form of: a secondary alcohol + NAD(+) = a ketone + NADH + H(+) (RHEA:10740)

Enzymes curated in Swiss-Prot (1 proteins, 1 organisms):
- Streptomyces leeuwenhoekii: hyg17, Myo-inositol dehydrogenase Hyg17 (A0A0F7VN41; physiological direction left-to-right; experimental; PMID:38505238)

Literature: PMID:38505238
